Copper
Mytilus galloprovincialis, Comparative Toxicogenomics Database, MeSH D003300

Copper affects the expression of mRNA:
- ADI1, ALDH2, CASP7, CHIT1, COL4A5, COX6A1, DDX17, DUS3L, DYNLL2, EEF1B2, EEF2, EIF5A, EPDR1, EXOSC2, G6PD, GDI2, H3F3B, HGF, HIBADH, HSDL2, HSP26, LIG1, LLGL1, LTBP2, MCM5, MGST3, NACA, ND5, NG, PDCD11, PIWIL1, PNN, PSMA2, PSMB5, PSMD8, REL1, RGL1, RO60, RPL10, RPL13A, RPL15, RPL17, RPL18A, RPL21, RPL22, RPL26, RPL27A, RPL28, RPL31, RPL35, RPL36, RPL5, RPL7A, RPL9, RPS12, RPS13, RPS15, RPS15A, RPS16, RPS18, RPS19, RPS2, RPS20, RPS24, RPS25, RPS26, RPS27, RPS27A, RPS27L, RPS5, RPS7, RPSA, SEC63, SLC6A8, SMCHD1, SNRPB, SNRPD1, SNRPD2, SNRPD3, TIAM1, TNKS, TOB2P1, UBA52 (PMID 23825565)

Copper results in increased expression of mRNA:
- HSPB1, LFNG (PMID 23825565)

Copper results in increased expression of protein:
- GSTP1 (PMID 24211336)

Copper results in decreased expression of protein:
- MPI (PMID 24211336)

Interactions in context:
- [Cadmium co-treated with Copper co-treated with Mercury] results in increased expression of GADD45G mRNA (PMID 23355883)
- [Benzo(a)pyrene co-treated with Copper] results in decreased expression of MPI protein (PMID 24211336)
- [Benzo(a)pyrene co-treated with Copper] results in increased expression of MVP protein (PMID 24211336)
- [Cadmium co-treated with Copper co-treated with Mercury] results in increased expression of SQSTM1 mRNA (PMID 23355883)

Effects on cell and tissue processes:
- [Ibuprofen co-treated with Diclofenac co-treated with Fluoxetine co-treated with Copper] results in increased glutathione derivative biosynthetic process, in Gills (PMID 24630142)
- [Ibuprofen co-treated with Diclofenac co-treated with Fluoxetine co-treated with Copper] results in increased glutathione derivative biosynthetic process, in Digestive System (PMID 24630142)
- [Ibuprofen co-treated with Diclofenac co-treated with Fluoxetine co-treated with Copper] results in increased glutathione metabolic process, in Digestive System (PMID 24630142)
- Copper results in increased lipid oxidation, in Gills (PMID 23825565)
- [Ibuprofen co-treated with Diclofenac co-treated with Fluoxetine co-treated with Copper] results in increased lipid oxidation, in Gills (PMID 24630142)
- [Ibuprofen co-treated with Diclofenac co-treated with Fluoxetine co-treated with Copper] results in increased lipid oxidation, in Digestive System (PMID 24630142)
- Copper results in decreased lysosomal membrane organization, in Digestive System (PMID 23825565)
- [Ibuprofen co-treated with Diclofenac co-treated with Fluoxetine co-treated with Copper] results in decreased positive regulation of catalase activity, in Gills (PMID 24630142)
- [Ibuprofen co-treated with Diclofenac co-treated with Fluoxetine co-treated with Copper] results in increased positive regulation of vitellogenesis, in Gonads (PMID 24630142)
